MNXR105705: Y+LAT2 Utilized transport

Reaction: L-alanine [side 1] + Na(+) [side 2] + L-tyrosine [side 2] = L-alanine [side 2] + Na(+) [side 1] + L-tyrosine [side 1]
Mass and charge balanced. Transport between compartments.
Compounds:
- L-alanine (MNXM1105732; chebi:57972), C3H7NO2, charge 0, SMILES C[C@H]([NH3+])C(=O)[O-]
- Na(+) (MNXM27; chebi:29101), Na, charge 1, SMILES [Na+]
- L-tyrosine (MNXM76; chebi:58315), C9H11NO3, charge 0, SMILES [NH3+][C@@H](CC1=CC=C(O)C=C1)C(=O)[O-]

The same reaction in each source database:
- BiGG r1778 (Y+LAT2 Utilized transport): Sodium [cytosol] + L-Tyrosine [cytosol] + L-Alanine [extracellular] = L-Alanine [cytosol] + Sodium [extracellular] + L-Tyrosine [extracellular]
- VMH r1778: Sodium [extracellular] + L-alanine [cytosol] + L-tyrosine [extracellular] => Sodium [cytosol] + L-alanine [extracellular] + L-tyrosine [cytosol]
